MNXR171305: reaction in the MetaNetX namespace

Reaction: a fatty acid ester (MNXM1107661) + H2O (WATER) = a fatty acid (MNXM1371144) + an aliphatic alcohol (MNXM94387)
Not balanced or not checked.
Compounds:
- a fatty acid ester (MNXM1107661; chebi:35748), CO2*2, charge 0, SMILES [*]OC([*])=O
- H2O (WATER; mnx:WATER), H2O, charge 0, SMILES [H]O[H]
- a fatty acid (MNXM1371144; chebi:28868), CO2*, charge -1, SMILES [*]C(=O)[O-]
- an aliphatic alcohol (MNXM94387; chebi:2571), H4O*, charge 0, SMILES [H]O[*]([H])([H])[H]

The same reaction in each source database:
- Rhea 59388: a fatty acid ester + H2O = an aliphatic alcohol + a fatty acid + H(+)
